Organism: Homo sapiens

Regulation collected from pathway and interaction resources:
- CDK2 (Cyclin-dependent kinase 2) acts on [this gene product] [ACSN, HPRD, NetworKIN, PhosphoSite, iPTMnet, phosphoELM; PMID 11420722, 12006580, 9315635, 17570479]
- ATM (Serine-protein kinase ATM) acts on [this gene product] [SPIKE; PMID 17525332]
- ATR (Serine/threonine-protein kinase ATR) acts on [this gene product] [SPIKE; PMID 17478428]
- AR (Androgen receptor) regulates transcription of [this gene product] [HTRIdb; PMID 20610535]
- E2F1 (Transcription factor E2F1) regulates transcription of [this gene product] [PAZAR, ReMap, DoRothEA confidence B; PMID 21310950]
- E2F4 (Transcription factor E2F4) regulates transcription of [this gene product] [PAZAR, ReMap, DoRothEA confidence B; PMID 21247883]
- FOXP3 (Forkhead box protein P3) regulates transcription of [this gene product] [HTRIdb; PMID 20554955]
- GATA2 (Endothelial transcription factor GATA-2) regulates transcription of [this gene product] [HOCOMOCO, PAZAR, DoRothEA confidence C; PMID 21808000]
- hsa-miR-222-3p targets the mRNA of [this gene product] [miRTarBase; PMID 26909602]
- hsa-miR-31 targets the mRNA of [this gene product] [miRTarBase; PMID 24793973]
- Small molecules without a cited paper, each acts on [this gene product]: 216239, 3062316 [CancerDrugsDB]
- Phosphorylation at Ser363 by CDK2 [HPRD, PhosphoSite, phosphoELM]
- Phosphorylation at Ser1320 by CDK2 [PhosphoSite]
- Phosphorylation at Ser1322 by CDK2 [PhosphoSite]
- Binding partners, no direction known: HIC1 [Lit-BM-17, SPIKE; PMID 19486893]; SMARCA2 [BioGRID, HINT, IntAct, SPIKE; PMID 11318604, 12200431, 34591612, 35271311, 17145710]; SMARCA4 [HINT, HPRD, IntAct, Lit-BM-17, SPIKE; PMID 11780067, 11988099, 12200431, 12368262, 15985610, 22140357, 23540691, 23698369, 31759698, 32001526, 34591612, 35271311, 14559996, 15170388, 16287714, 18086889, 20460684, 8895581, 9584200, 9845365, 17145710]; SMARCC2 [HINT, SPIKE; PMID 11780067, 32001526, 33961781, 34591612, 35271311, 17145710]; SMARCD1 [HINT, SPIKE; PMID 11780067, 32001526, 33961781, 34591612, 35271311, 17145710]; SMARCD2 [HINT, IntAct; PMID 34591612, 35271311, 30021884]; SMARCE1 [HINT, SPIKE; PMID 11780067, 32001526, 33961781, 34591612, 35271311, 17145710]

Intercellular roles and location: intracellular

Target: ARID1A
Identifier: O14497
Protein name: AT-rich interactive domain-containing protein 1A